Possible Homo sapiens genes, matched automatically to the figure's text: HBD, ACAT2, CAT

Caption: Bifurcated pathway to synthesize hexanoic acid in M. elsdenii. A fatty acid synthetic pathway starts from Route A through acetyl-CoA, or Route B via oxaloacetate, by running the tricarboxylic acid (TCA) cycle in a reductive direction. The thickness of the arrows represents flux values when maximizing hexanoic acid production from glucose.
Paper: Genome-Scale Metabolic Network Reconstruction and In Silico Analysis of Hexanoic acid Producing Megasphaera elsdenii. Na-Rae Lee, et al. Microorganisms. 2020 Apr;8(4):539. PMC7232489, F2
Pathway figure: Bifurcated pathway to synthesize hexanoic acid in M
